MNXR123664: RXN4FS-9.c

Reaction: beta-L-gulose 1-phosphate (MNXM727305) + H2O (WATER) = L-gulopyranose (MNXM735566) + phosphate (MNXM9)
Mass and charge balanced.
Compounds:
- beta-L-gulose 1-phosphate (MNXM727305; metacycM:CPD4FS-5), C6H11O9P, charge -2, SMILES O=P([O-])([O-])O[C@H]1O[C@@H](CO)[C@@H](O)[C@H](O)[C@@H]1O
- H2O (WATER; mnx:WATER), H2O, charge 0, SMILES [H]O[H]
- L-gulopyranose (MNXM735566; chebi:37704), C6H12O6, charge 0, SMILES OC[C@@H]1OC(O)[C@@H](O)[C@@H](O)[C@@H]1O
- phosphate (MNXM9; chebi:43474), HO4P, charge -2, SMILES [H]OP(=O)([O-])[O-]
EC numbers: 3.1.3

The same reaction in each source database:
- MetaCyc RXN4FS-9: beta-L-gulose 1-phosphate + H2O => L-gulopyranose + phosphate
- ModelSEED rxn26775 (RXN4FS-9.c): H2O + L-Gulose 1-phosphate = Phosphate + L-Gulose
